Zanapezil fumarate
KEGG compound C13424

Properties
  Formula: C25H32N2O. (C4H4O4)x

Cross-references
  CAS: 263248-42-6
  PubChem: 586166
  ChEBI: 32308
  ChEMBL: CHEMBL2358658
  NIKKAJI: J761.863H
